PAPD5: innate immunity interactions
Curated in InnateDB. Organism: Homo sapiens.

PAPD5 interacts with ELAVL1 (physical association; PAPD5 rna). anti bait coimmunoprecipitation, epithelial cell, cervical cancer cell line, PMID 19322201